VIP1, inositol polyphosphate kinase VIP1 (Saccharomyces cerevisiae S288c)

Lipid-related gene in the LIPID MAPS Proteome Database (LMP006852). Gene ID 851126. UniProt Q06685.

Synonyms: -
EC Number: 2.7.4.21
Catalytic Activity: ATP + 1D-myo-inositol 1-diphosphate 2,3,4,5,6- pentakisphosphate = ADP + 1D-myo-inositol 1,5-bis(diphosphate) 2,3,4,6-tetrakisphosphate
Catalytic Activity: ATP + 1D-myo-inositol 1-diphosphate 2,3,4,5,6- pentakisphosphate = ADP + 1D-myo-inositol 1,5-bis(diphosphate) 2,3,4,6-tetrakisphosphate. {ECO:0000269 PubMed:17412958}.
Catalytic Activity: ATP + 1D-myo-inositol 5-diphosphate 1,2,3,4,6- pentakisphosphate = ADP + 1D-myo-inositol 1,5-bis(diphosphate) 2,3,4,6-tetrakisphosphate
Catalytic Activity: ATP + 1D-myo-inositol 5-diphosphate 1,2,3,4,6- pentakisphosphate = ADP + 1D-myo-inositol 1,5-bis(diphosphate) 2,3,4,6-tetrakisphosphate. {ECO:0000269 PubMed:17412958}.
Catalytic Activity: ATP + 1D-myo-inositol hexakisphosphate = ADP + 1D-myo-inositol 1-diphosphate 2,3,4,5,6-pentakisphosphate
Catalytic Activity: ATP + 1D-myo-inositol hexakisphosphate = ADP + 1D-myo-inositol 1-diphosphate 2,3,4,5,6-pentakisphosphate. {ECO:0000269 PubMed:17412958}.
Catalytic Activity: ATP + 1D-myo-inositol hexakisphosphate = ADP + 1D-myo-inositol 5-diphosphate 1,2,3,4,6-pentakisphosphate
Catalytic Activity: ATP + 1D-myo-inositol hexakisphosphate = ADP + 1D-myo-inositol 5-diphosphate 1,2,3,4,6-pentakisphosphate. {ECO:0000269 PubMed:17412958}.
Function: Bifunctional inositol kinase that acts in concert with the IP6K kinases to synthesize the diphosphate group-containing inositol pyrophosphates diphosphoinositol pentakisphosphate, PP- InsP5, and bis-diphosphoinositol tetrakisphosphate, (PP)2-InsP4. Phosphorylates inositol hexakisphosphate (InsP6) at positions 1 or 3 to produce PP-InsP5 which is in turn phosphorylated by IP6Ks to produce (PP)2-InsP4. Alternatively, phosphorylates at position 1 or 3 PP-InsP5, produced by IP6Ks from InsP6, to produce (PP)2- InsP4 (By similarity). Required for maintaining cellular integrity, normal growth and interactions with the ARP complex. Acts as a regulator of the PHO80-PHO85 cyclin/cyclin-dependent kinase (CDK) complex, thereby regulating signaling of phosphate availability. Required for the function of the cortical actin cytoskeleton, possibly by participating in correct F-actin localization and ensuring polarized growth. {ECO:0000250, ECO:0000269 PubMed:10388810, ECO:0000269 PubMed:17412958, ECO:0000269 PubMed:17412959}.
Similarity: Belongs to the histidine acid phosphatase family. VIP1 subfamily
Similarity: Belongs to the histidine acid phosphatase family. VIP1 subfamily. {ECO:0000305}.
Subcellular Location: Cytoplasm . Cytoplasm, cytoskeleton .
Subcellular Location: Cytoplasm {ECO:0000269 PubMed:14562095}. Cytoplasm, cytoskeleton {ECO:0000269 PubMed:14562095}.
BioCyc pathways: inositol phosphate biosynthesis
Reactome pathways: Inositol phosphate metabolism; Metabolism; Synthesis of pyrophosphates in the cytosol
GO function: acid phosphatase activity (IEA); ATP binding (IEA); diphosphoinositol-pentakisphosphate kinase activity (IEA); inositol heptakisphosphate kinase activity (IDA); inositol hexakisphosphate 1-kinase activity (IDA); inositol hexakisphosphate 3-kinase activity (IDA); inositol hexakisphosphate 4-kinase activity (IDA); inositol hexakisphosphate 5-kinase activity (IEA); inositol hexakisphosphate 6-kinase activity (IDA)
GO process: inositol phosphate biosynthetic process (IDA)
GO component: cytoplasm (IEA); cytoskeleton (IEA)
Domains: ATP-grasp fold, subdomain 2; ATP-grasp_RimK-type; Histidine phosphatase superfamily; Histidine phosphatase superfamily, clade-2